A biosynthetic gene cluster
Organism: Paenibacillus xylanexedens (NCBI taxon 528191)
Biosynthetic class: NRPS, Type I
Locus: CP018620.1, positions 6844097-6885079
Annotation: completeness unknown, quality questionable.

Genes, in cluster order
- BS614_29910 (APO47822.1; 6300 aa, - strand): non-ribosomal peptide synthetase. predicted role: biosynthetic; domain order Condensation_Starter - AMP-binding - PCP - Condensation_LCL - AMP-binding - PCP - Condensation_LCL - AMP-binding - PCP - Epimerization - TIGR01720 - Condensation_DCL - AMP-binding - PCP - Condensation_LCL - AMP-binding - PCP - Condensation_LCL
- BS614_29915 (APO47823.1; 577 aa, - strand): multidrug ABC transporter permease. predicted role: transport
- BS614_29920 (APO47824.1; 608 aa, - strand): multidrug ABC transporter permease. predicted role: transport
- BS614_29925 (APO47825.1; 1092 aa, - strand): non-ribosomal peptide synthetase. predicted role: biosynthetic; domain order AMP-binding - PCP - Thioesterase
- BS614_29930 (APO47826.1; 5005 aa, - strand): hypothetical protein. predicted role: biosynthetic; domain order AMP-binding - PCP - Epimerization - TIGR01720 - Condensation_DCL - AMP-binding - PCP - Condensation_LCL - AMP-binding - PCP - Condensation_LCL - AMP-binding - PCP - Condensation_LCL

References: PMID 34987225, doi:10.1038/s41586-021-04264-x

This cluster makes macolacin (MIBiG BGC0002653).

Compounds
- macolacin: C54H101N15O13, 1167.7703 Da; class Macrocyclic; SMILES CC[C@H](C)CCCCC(=O)N[C@@H](CCN)C(=O)N[C@@H]([C@@H](C)O)C(=O)N[C@H](CO)C(=O)N[C@H]1CCNC(=O)[C@H](CC(C)C)NC(=O)[C@H](CCN)NC(=O)[C@H](CCN)NC(=O)[C@@H](NC(=O)[C@@H](CC(C)C)NC(=O)[C@H](CCN)NC1=O)[C@@H](C)CC; bioactivity: anti-Gram-negative at 1.0 µg/mL; structure evidence: NMR [doi:10.1038/s41586-021-04264-x]